An enzyme

## Reaction
  (R)-1-aminopropan-2-ol + NAD+ = aminoacetone + NADH + H+

## Reactions in KEGG
  (R)-1-Aminopropan-2-ol + NAD+ <=> Aminoacetone + NADH + H+ (R03759)

## Substrates
  (R)-1-aminopropan-2-ol; NAD+

## Products
  aminoacetone; NADH; H+

## Pathways
  Glycine, serine and threonine metabolism (map00260)
  Metabolic pathways (map01100)

This enzyme is (R)-aminopropanol dehydrogenase.
EC 1.1.1.75
Class: Oxidoreductases > Acting on the CH-OH group of donors > With NAD+ or NADP+ as acceptor
Systematic name: (R)-1-aminopropan-2-ol:NAD+ oxidoreductase
Also called: L-aminopropanol dehydrogenase; 1-aminopropan-2-ol-NAD+ dehydrogenase; L(+)-1-aminopropan-2-ol:NAD+ oxidoreductase; 1-aminopropan-2-ol-dehydrogenase; DL-1-aminopropan-2-ol: NAD+ dehydrogenase; L(+)-1-aminopropan-2-ol-NAD+/NADP+ oxidoreductase

## Comment
  Requires K+.

## History
  EC 1.1.1.75 created 1972

## References
  Dekker EE and Swain RR. Formation of Dg-1-amino-2-propanol by a highly purified enzyme from Escherichia coli. Biochim Biophys Acta 158:306-7 (1968) PMID:4385233
  Tuner JM. Microbial metabolism of amino ketones. Aminoacetone formation from 1-aminopropan-2-ol by a dehydrgenase in Escerichia coli. Biochem J 99:427-33 (1966) PMID:5329339
  Turner JM. Microbial metabolism of amino ketones. L-1-aminopropan-2-ol dehydrogenase and L-threonine dehydrogenase in Escherichia coli. Biochem J 104:112-21 (1967) PMID:5340733
